Reaction: NADH (MNXM10) + 21-Dehydro-delta1-cortisol (MNXM164170) = prednisolone (MNXM164729) + NAD(+) (MNXM8)
Not balanced or not checked.

The same reaction in each source database:
- SABIO-RK: NADH + H+ + 21-Dehydro-delta1-cortisol = NAD+ + delta1-Cortisol

Names: 21-hydroxysteroid dehydrogenase (NAD(+))
EC numbers: 1.1.1.150 (21-hydroxysteroid dehydrogenase (NAD(+)))
Source identifiers: SABIO-RK 11539
MetaNetX MNXR130580
